A pathway curated in 10 organisms.

Members:
- Spermidine N(1)-acetyltransferase (EC 2.3.1.57), 4 proteins: an alkane-alpha,omega-diamine + acetyl-CoA = an N-acetylalkane-alpha,omega-diamine + CoA + H(+); spermidine + acetyl-CoA = N(1)-acetylspermidine + CoA + H(+); spermidine + acetyl-CoA = N(8)-acetylspermidine + CoA + H(+); spermine + acetyl-CoA = N(1)-acetylspermine + CoA + H(+)
- Spermidine flavin-dependent amine oxidase (EC 1.5.3.-), 2 proteins
- Spermine/spermidine N(1)-acetyltransferase (EC 2.3.1.57), 1 protein: an alkane-alpha,omega-diamine + acetyl-CoA = an N-acetylalkane-alpha,omega-diamine + CoA + H(+); spermine + acetyl-CoA = N(1)-acetylspermine + CoA + H(+); spermidine + acetyl-CoA = N(1)-acetylspermidine + CoA + H(+)
- Gamma-glutamylpolyamine synthetase GlnA2 (EC 6.3.1.-), 1 protein: putrescine + L-glutamate + ATP = gamma-L-glutamylputrescine + ADP + phosphate + H(+); spermine + L-glutamate + ATP = gamma-L-glutamylspermine + ADP + phosphate + H(+); spermidine + L-glutamate + ATP = gamma-L-glutamylspermidine + ADP + phosphate + H(+); cadaverine + L-glutamate + ATP = gamma-L-glutamylcadaverine + ADP + phosphate + H(+)
- Gamma-glutamylpolyamine synthetase GlnA3 (EC 6.3.1.-), 1 protein: spermine + L-glutamate + ATP = gamma-L-glutamylspermine + ADP + phosphate + H(+); spermidine + L-glutamate + ATP = gamma-L-glutamylspermidine + ADP + phosphate + H(+); putrescine + L-glutamate + ATP = gamma-L-glutamylputrescine + ADP + phosphate + H(+); cadaverine + L-glutamate + ATP = gamma-L-glutamylcadaverine + ADP + phosphate + H(+)
- Polyamine oxidase 2 (EC 1.5.3.-), 1 protein: spermine + O2 + H2O = 3-aminopropanal + spermidine + H2O2; N(1)-acetylspermine + O2 + H2O = 3-acetamidopropanal + spermidine + H2O2; spermidine + O2 + H2O = 3-aminopropanal + putrescine + H2O2
- Polyamine oxidase 3 (EC 1.5.3.17), 1 protein: spermine + O2 + H2O = 3-aminopropanal + spermidine + H2O2; spermidine + O2 + H2O = 3-aminopropanal + putrescine + H2O2; N(1)-acetylspermine + O2 + H2O = 3-acetamidopropanal + spermidine + H2O2; N(1)-acetylspermidine + O2 + H2O = 3-acetamidopropanal + putrescine + H2O2; thermospermine + O2 + H2O = 3-aminopropanal + spermidine + H2O2
- Probable polyamine oxidase 4 (EC 1.5.3.16), 1 protein: spermine + O2 + H2O = 3-aminopropanal + spermidine + H2O2; spermidine + O2 + H2O = 3-aminopropanal + putrescine + H2O2
- Polyamine oxidase 3 (EC 1.5.3.-), 1 protein: spermine + O2 + H2O = 3-aminopropanal + spermidine + H2O2; N(1)-acetylspermine + O2 + H2O = 3-acetamidopropanal + spermidine + H2O2; norspermine + O2 + H2O = norspermidine + 3-aminopropanal + H2O2; spermidine + O2 + H2O = 3-aminopropanal + putrescine + H2O2; thermospermine + O2 + H2O = 3-aminopropanal + spermidine + H2O2
- Polyamine oxidase 7 (EC 1.5.3.-), 1 protein: spermine + O2 + H2O = 3-aminopropanal + spermidine + H2O2; N(1)-acetylspermine + O2 + H2O = 3-acetamidopropanal + spermidine + H2O2; norspermine + O2 + H2O = norspermidine + 3-aminopropanal + H2O2; spermidine + O2 + H2O = 3-aminopropanal + putrescine + H2O2; N(1)-acetylspermidine + O2 + H2O = 3-acetamidopropanal + putrescine + H2O2; thermospermine + O2 + H2O = 3-aminopropanal + spermidine + H2O2

Pathway: spermidine degradation (amine and polyamine degradation).
